Domain structure of SPAK and the phosphorylation target sites on NKCC1 and KCC3
Targeting the WNK-SPAK/OSR1 Pathway and Cation-Chloride Cotransporters for the Therapy of Stroke. Sunday Solomon Josiah, et al. Int J Mol Sci. 2021 Feb;22(3):1232. PMC7865768, Figure 4

The domain structure of SPAK and the phosphorylation target sites on NKCC1 and KCC3. OSR1 lack the P/A rich (PAPA) domain that is present in SPAK. The figure depicts small molecule inhibitors that target the WNK-SPAK-CCC signaling pathway and their sites of actions. STOCK1S-50699 and STOCK2S-26016 operate through binding to the CCT domain consequently blocking the interaction between SPAK/OSR1 and WNK. STOCK1S-14279, Closantel, Rafoxanide, Verteporfin, and 20l bind the T233E residue on SPAK that is constitutively active or WNK-sensitive. WNK463 and PP121 that inhibit WNKs catalytic activity. HK01, an inhibitor of the mouse protein-25 (M025). Bumetanide, ARN23746 and STS66 are NKCC1 antagonists. Furosemide is a KCC3 inhibitor. ZT-1a is a specific SPAK inhibitor. CCCs, cation-chloride cotransporters; NKCC1, K+-Cl− cotransporters; KCC3, K+-Cl− cotransporter 3; WNK, with-no-lysine kinase; SPAK, STE20/SPS1-related proline/alanine rich kinase; OSR1, oxidative stress response kinase.

Text mining of the figure suggests these Homo sapiens genes: WNK3, NHS, OSR1
